Protein sumoylation in Ictidomys tridecemlineatus (Thirteen-lined ground squirrel) (Spermophilus tridecemlineatus)

Class: Protein modification

Member: SUMO-conjugating enzyme UBC9, gene UBE2I, UniProt Q2EF73, EC 2.3.2.-
  Location: Nucleus. Cytoplasm
  Function: Accepts the ubiquitin-like proteins SUMO1, SUMO2, SUMO3, SUMO4 and SUMO1P1/SUMO5 from the UBLE1A-UBLE1B E1 complex and catalyzes their covalent attachment to other proteins with the help of an E3 ligase such as RANBP2, CBX4 and ZNF451. Can catalyze the formation of poly-SUMO chains. Necessary for sumoylation of FOXL2 and KAT5. Essential for nuclear architecture and chromosome segregation. Sumoylates p53/TP53 at 'Lys-386'. Mediates sumoylation of ERCC6 which is essential for its transcription-coupled nucleotide excision repair activity. Sumoylates SHMT1 at 'Lys-38' or 'Lys-39' leading to RAN-dependent nuclear import of SHMT1. Also sumoylates TYMS and DHFR.
  Evidence for the pathway: by similarity
